Thapsigargin
Canis lupus familiaris, Comparative Toxicogenomics Database, MeSH D019284

Thapsigargin results in increased expression of protein:
- HSPA5 (PMID 17416481)

Effects on cell and tissue processes:
- Thapsigargin inhibits the reaction [Adenosine Triphosphate affects cellular calcium ion homeostasis], in Madin Darby Canine Kidney Cells (PMID 10455302)
- Thapsigargin inhibits the reaction [[Naproxen affects cellular calcium ion homeostasis] which results in increased abundance of Calcium], in Madin Darby Canine Kidney Cells (PMID 25636639)
- bisphenol A inhibits the reaction [Thapsigargin affects regulation of cytosolic calcium ion concentration], in Madin Darby Canine Kidney Cells (PMID 21770746)
- Thapsigargin affects regulation of cytosolic calcium ion concentration, in Madin Darby Canine Kidney Cells (PMID 21770746)
- Thapsigargin inhibits the reaction [bisphenol A affects regulation of cytosolic calcium ion concentration], in Madin Darby Canine Kidney Cells (PMID 21770746)
